Regulon: CcpA regulon
Organism: Streptococcus mutans UA159
Source: RegPrecise 3
Regulator type: Transcription factor
Size: 99 genes in 48 operons
Method: comparative genomics reconstruction; positions are relative to the first gene's start codon
Biological process: Global catabolite repression
Effector: Fructose-1,6-bisphosphate; HPr, phosphocarrier protein
Regulator family: LacI
Regulator locus tag: SMU.1591
Regulog: CcpA - Streptococcaceae

Regulated operons:
Operon ackA
  Site: TCGTAAACGATTTCAT at -28 (score 4.3)
  ackA (SMU.1978): Acetate kinase (EC 2.7.2.1)
Operon sacC
  Site: AAGATAGCGCTTACAA at -165 (score 4.7)
  sacC (SMU.78): Fructanase (EC 3.2.1.80) / Levanase (EC 3.2.1.65)
Operon bglA
  Site: TTGAAATTGTTTGCTA at -46 (score 3.9)
  bglA (SMU.1601): 6-phospho-beta-glucosidase (EC 3.2.1.86)
Operon yieF-frd2
  Site: ATGTAAACGCTTGCTT at -78 (score 4.7)
  yieF (SMU.179): Predicted NADH-dependent flavin oxidoreductase
  frd2 (SMU.180): Predicted NADPH-dependent FMN reductase
Operon pck
  Site: ATAACAGCGTTTACAT at -65 (score 4.4)
  pck (SMU.1389): Phosphoenolpyruvate carboxykinase (EC 4.1.1.49)
Operon fruK2-fruA2-fruB2-lacD1
  Site: ATGAAAGTGCTATCAT at -69 (score 4.5)
  fruK2 (SMU.113): Fructose-1-phosphate kinase (EC 2.7.1.56)
  fruA2 (SMU.114): Fructose-specific PTS system, IIBC component
  fruB2 (SMU.115): Fructose-specific PTS system, IIA component
  lacD1 (SMU.116): tagatose1,6-diphosphatealdolase
Operon pepQ
  Site: TTGAAAACACTTTCAA at -106 (score 4.8)
  pepQ (SMU.1592): Xaa-Pro dipeptidase (EC 3.4.13.9)
Operon treP-treA
  Site: TTGTAATCGTTTACAA at -77 (score 4.8)
  treP (SMU.2038): Trehalose-specific PTS system, IIABC components (EC 2.7.1.69)
  treA (SMU.2037): Trehalose-6-phosphate hydrolase (EC 3.2.1.93)
Operon acoA-acoB
  Site: TAGAAAGCGGTTCAAA at -51 (score 4.1)
  acoA (SMU.127): Acetoin dehydrogenase E1 component alpha-subunit (EC 1.2.4.-)
  acoB (SMU.128): Acetoin dehydrogenase E1 component beta-subunit (EC 1.2.4.-)
Operon pdhD-pdhA-pdhB-pdhC
  Sites: TTGAAATCCCTATCAA at -95 (score 4.2); TAGAAAGCGTTTTCAA at -58 (score 5.2)
  pdhD (SMU.1424): Dihydrolipoamide dehydrogenase of acetoin dehydrogenase (EC 1.8.1.4)
  pdhA (SMU.1423): Acetoin dehydrogenase E1 component alpha-subunit (EC 1.2.4.-)
  pdhB (SMU.1422): Acetoin dehydrogenase E1 component beta-subunit (EC 1.2.4.-)
  pdhC (SMU.1421): Dihydrolipoamide acetyltransferase component (E2) of acetoin dehydrogenase complex (EC 2.3.1.-)
Operon typA
  Site: TTTAAAACATTTACAT at -95 (score 4.3)
  typA (SMU.546): GTP-binding protein TypA/BipA
Operon pfk-pyk
  Site: CTGAAAACGCTTTTTC at -103 (score 3.9)
  pfk (SMU.1191): 6-phosphofructokinase (EC 2.7.1.11)
  pyk (SMU.1190): Pyruvate kinase (EC 2.7.1.40)
Operon rheA
  Site: TTGAAAACGATCATTT at -127 (score 3.9)
  rheA (SMU.611): Cold-shock DEAD-box protein A
Operon manL-manM-manN
  Site: ATGTAAACGTTTTACA at -105 (score 4.4)
  manL (SMU.1877): PTS system, mannose-specific IIAB components
  manM (SMU.1878): PTS system, mannose-specific IIC component (EC 2.7.1.69)
  manN (SMU.1879): PTS system, mannose-specific IID component (EC 2.7.1.69)
Operon scrA-scrK
  Sites: TAGTAAACGTTTTCTT at -154 (score 4.9); AAAAAAACGCTTTCAA at -47 (score 4.9)
  scrA (SMU.1841): Sucrose-specific PTS system, IIABC component (EC 2.7.1.69)
  scrK (SMU.1840): Fructokinase (EC 2.7.1.4)
Operon fruR2
  Site: ATGATAGCACTTTCAT at -75 (score 4.5)
  fruR2 (SMU.112c): Predicted fructose utilization transcriptional regulator FruR2, RpiR family
Operon ptsG-rgfB
  Site: ATGCAAACGTTTGCAT at -43 (score 4.5)
  ptsG (SMU.2047): PTS system glucose-specific EIICBA component (EC 2.7.1.69)
  rgfB (SMU.2046c): Exodeoxyribonuclease III (EC 3.1.11.2)
Operon treR
  Site: TTGTAAACGATTACAA at -112 (score 4.8)
  treR (SMU.2040): Trehalose utilization transcriptional regulator TreR, GntR family
Operon codY-pncA
  Site: ATAAAAGGGCTTTCAT at -112 (score 4.6)
  codY (SMU.1824c): Amino acid metabolism global transcriptional regulator CodY, CodY family
  pncA (SMU.1823): Nicotinamidase (EC 3.5.1.19)
Operon apbE
  Site: CAGAAAACGCTATCAT at -50 (score 4.6)
  apbE (SMU.1088): Predicted thiamine biosynthesis lipoprotein
Operon lrgA-lrgB
  Site: TTGAAAACGTTTTACA at -66 (score 4.5)
  lrgA (SMU.575c): Antiholin-like protein LrgA
  lrgB (SMU.574c): LrgA-associated membrane protein LrgB
Operon yvaA-glcK-yvaB
  Site: AGGCAAGCGCTTGCAA at -58 (score 3.9)
  yvaA (SMU.541): Bacterial conserved protein of unknown function (DUF910) family
  glcK (SMU.542): Glucokinase (EC 2.7.1.2)
  yvaB (SMU.543): Rhodanese-like domain protein
Operon agaL-msmE-msmF-msmG
  Site: TTTAAAACGGTTACAA at -50 (score 4.6)
  agaL (SMU.877): Alpha-galactosidase (EC 3.2.1.22)
  msmE (SMU.878): Multiple sugar ABC transporter, substrate-binding protein
  msmF (SMU.879): Multiple sugar ABC transporter, permease protein 2
  msmG (SMU.880): Multiple sugar ABC transporter, permease protein 1
Operon coaA
  Site: TTGAAACGGTTTTCAA at -52 (score 4.5)
  coaA (SMU.1126): Pantothenate kinase (EC 2.7.1.33)
Operon malE-malF-malG
  Site: TTGTTAACCTTTTATA at -189 (score 3.8)
  malE (SMU.1568): Maltose/maltodextrin ABC transporter, substrate-binding protein
  malF (SMU.1569): Maltose/maltodextrin ABC transporter, permease protein 1
  malG (SMU.1570): Maltose/maltodextrin ABC transporter, permease protein 2
Operon ccpA
  Site: TTGAAAGTGTTTTCAA at -72 (score 4.8)
  ccpA (SMU.1591): Carbon catabolism global transcriptional regulator CcpA, LacI family
Operon raiA
  Site: ATGAAAGCGATATAAT at -58 (score 4.5)
  raiA (SMU.500): Ribosome-associated protein Y
Operon tkt2
  Site: AAGTAAGCGTTTTATG at -53 (score 4.3)
  tkt2 (SMU.291): Transketolase (EC 2.2.1.1)
Operon pgm
  Site: ATGAAAGCGGTTAAAT at -55 (score 4.7)
  pgm (SMU.1077): Phosphoglucomutase (EC 5.4.2.2)
Operon citN
  Sites: TTTAAAATGTTTTTTT at -160 (score 3.9); TTTTAAGCGCTTTCAT at -115 (score 5)
  citN (SMU.1013c): Mg2+/citrate complex secondary transporter
Operon pfl
  Site: AAGAAATCGCTTACAA at -113 (score 4.9)
  pfl (SMU.402): Pyruvate formate-lyase (EC 2.3.1.54)
Operon scrB-scrR
  Sites: TTGAAAGCGTTTTTTT at -164 (score 4.9); AAGAAAACGTTTACTA at -57 (score 4.9)
  scrB (SMU.1843): Sucrose-6-phosphate hydrolase (EC 3.2.1.26)
  scrR (SMU.1844): Sucrose operon repressor ScrR, LacI family
Operon gabD
  Site: TTGAAATCGGTTTCAA at -57 (score 4.8)
  gabD (SMU.2127): Succinate-semialdehyde dehydrogenase [NAD] (EC 1.2.1.24); Succinate-semialdehyde dehydrogenase [NADP+] (EC 1.2.1.16)
Operon glpF2
  Site: AAGTAAACGTTTTAAT at -100 (score 4.8)
  glpF2 (SMU.396): Glycerol uptake facilitator protein
Operon ptsH-ptsI
  Site: TTGTAAGGGTTATCAT at -60 (score 4.3)
  ptsH (SMU.674): Phosphotransferase system, HPr-related protein
  ptsI (SMU.675): Phosphoenolpyruvate-protein kinase, PTS system component (EC 2.7.3.9)
Operon fruR-fruB-fruA
  Site: GTGTAAACGATTTCAA at 22 (score 4.4)
  fruR (SMU.870): Fructose utilization transcriptional regulator FruR, DeoR family
  fruB (SMU.871): 1-phosphofructokinase (EC 2.7.1.56)
  fruA (SMU.872): Fructose-specific PTS system, IIABC component (EC 2.7.1.69)
Operon pgi
  Site: ATGAAAGCGTTTTATA at -85 (score 4.9)
  pgi (SMU.307): Glucose-6-phosphate isomerase (EC 5.3.1.9)
Operon pflA
  Site: AGAAAAACGTTTACAG at -28 (score 4)
  pflA (SMU.1692): Pyruvate formate-lyase activating enzyme (EC 1.97.1.4)
Operon atpE-atpB-atpF-atpH-atpA-atpG-atpD-atpC
  Site: TTAAAAGCGTCTTCTA at -161 (score 4.1)
  atpE (SMU.1534): ATP synthase C chain (EC 3.6.3.14)
  atpB (SMU.1533): ATP synthase A chain (EC 3.6.3.14)
  atpF (SMU.1532): ATP synthase B chain (EC 3.6.3.14)
  atpH (SMU.1531): ATP synthase delta chain (EC 3.6.3.14)
  atpA (SMU.1530): ATP synthase alpha chain (EC 3.6.3.14)
  atpG (SMU.1529): ATP synthase gamma chain (EC 3.6.3.14)
  atpD (SMU.1528): ATP synthase beta chain (EC 3.6.3.14)
  atpC (SMU.1527): ATP synthase epsilon chain (EC 3.6.3.14)
Operon pepX
  Site: ATTAAAACGTTTACTT at -30 (score 4.8)
  pepX (SMU.395): Xaa-Pro dipeptidyl-peptidase
Operon sgaT-sgaB-sgaC-sgaH-sgaU-sgaE
  Site: TTGTTAGCATTTTCAA at -72 (score 4.2)
  sgaT (SMU.270): Ascorbate-specific PTS system, IIC component
  sgaB (SMU.271): Ascorbate-specific PTS system, IIB component (EC 2.7.1.69)
  sgaC (SMU.272): Ascorbate-specific PTS system, IIA component (EC 2.7.1.-)
  sgaH (SMU.273): 3-keto-L-gulonate 6-phosphate decarboxylase (EC 4.1.1.85)
  sgaU (SMU.274): L-xylulose 5-phosphate 3-epimerase (EC 5.1.3.-)
  sgaE (SMU.275): L-ribulose-5-phosphate 4-epimerase (EC 5.1.3.4)
Operon ropA
  Site: ATGAAAAGGATTTCAT at -161 (score 4.6)
  ropA (SMU.91): Cell division trigger factor (EC 5.2.1.8)
Operon yrhG
  Site: ATGAAATCCTTTTCAT at -92 (score 4.6)
  yrhG (SMU.89c): Predicted permease
Operon sorD-srlM-srlR-srlA-srlE-srlB
  Site: TTGTGAGCGCTTTATA at -56 (score 4.2)
  sorD (SMU.308): Sorbitol-6-phosphate 2-dehydrogenase (EC 1.1.1.140)
  srlM (SMU.309): Sorbitol operon transcription regulator
  srlR (SMU.310): Glucitol operon activator protein
  srlA (SMU.311): Glucitol/sorbitol-specific PTS system, IIC component (EC 2.7.1.69)
  srlE (SMU.312): Glucitol/sorbitol-specific PTS system, IIBC components (EC 2.7.1.69)
  srlB (SMU.313): Glucitol/sorbitol-specific PTS system, IIA component (EC 2.7.1.69)
Operon msmR
  Site: TTGTAACCGTTTTAAA at -73 (score 4.6)
  msmR (SMU.876): Predicted multiple sugar utilization transcriptional regulator, AraC family
Operon cas9-cas1-cas2-csn2
  Site: ATAGAAACGCTTACAG at -189 (score 4.1)
  cas9 (SMU.1405c): CRISPR/Cas system-associated protein Cas9
  cas1 (SMU.1404c): CRISPR/Cas system-associated protein Cas1
  cas2 (SMU.1403c): CRISPR/Cas system-associated protein Cas2
  csn2 (SMU.1402c): CRISPR/Cas system-associated protein Csn2
Operon SPy1339
  Site: TAGGAAACGCTTCCAA at -109 (score 4.3)
  SPy1339 (SMU.799c): Dihydrolipoamide acyltransferase
Operon celB-celR-celA-SP_0309-celD
  Site: TTGTAAGCGCTTTTTT at -55 (score 4.8)
  celB (SMU.1600): Cellobiose-specific PTS, component EIIB
  celR (SMU.1599): Cellobiose utilization transcriptional regulator CelR, BglG family
  celA (SMU.1598): Cellobiose-specific PTS, component EIIA
  SP_0309 (SMU.1597c): Conserved hypothetical protein
  celD (SMU.1596): Cellobiose-specific PTS, component EIIC
